Pathway figure: Increased CHST15 follows decline in arylsulfatase B (ARSB) and disinhibition of non-canonical WNT signaling: potential impact on epithelial and mesenchymal identity
Paper: Increased CHST15 follows decline in arylsulfatase B (ARSB) and disinhibition of non-canonical WNT signaling: potential impact on epithelial and mesenchymal identity. Sumit Bhattacharyya, et al. Oncotarget. 2020 Jun 16;11(24):2327-2344. PMC7299535, F7
Automatic matches of the figure's words to Homo sapiens gene names (unchecked): ARSB, GALNS, CHST15, DKK3, GATA3

Caption: In malignant prostate epithelium, ARSB increased and GALNS declined, in association with increase in CHST15. This pathway may contribute to continuing increases in CHST15 and chondroitin 4-sulfate (C4S), due to inhibition of SHP2 and activation of Wnt signaling through a non-canonical pathway. Noting higher C4S in stroma, with higher C6S in normal epithelium, a relative increase in C4S suggests potential for epithelial to mesenchymal transition in the epithelium. In the normal epithelium, CHST11 expression is less than in stroma and CHST3, leading to C6S, is higher. These findings are consistent with the disaccharide analysis showing lower 4S and higher 6S disaccharides in the prostate epithelial cells. [ARSB = arylsulfatase B; C4S = chondroitin 4-sulfate; C6S = chondroitin 6 = sulfate; CHST = chondroitin sulfotransferase; DKK = Dickkopf Wnt signaling pathway inhibitor; ERK = extracellular regulated kinase; GALNS = N-acetylgalactosamine-6-sulfatase; SHP2 = PTPN11 = non-receptor tyrosine phosphatase 2].
